# NagC regulon

Organism: Vibrio angustum S14
Source: RegPrecise 3
Regulator type: Transcription factor
Regulation mode: repressor (activator)
Size: 17 genes in 11 operons
Method: comparative genomics reconstruction; positions are relative to the first gene's start codon

Regulated operons:
- tfoX1. Site: ATTATTTTGCGACAAAAAATATG at -179 (score 5.4). Genes: tfoX1 (VAS14_05168): DNA transformation protein TfoX1 (Sxy).
- glmU. Sites: CTTTTTTTATGGCTAAAATCTTA at -201 (score 4.5); GTTATTTCTTAGTGAGAATTAAA at -105 (score 5.2). Genes: glmU (VAS14_22517): N-acetylglucosamine-1-phosphate uridyltransferase (EC 2.7.7.23) / Glucosamine-1-phosphate N-acetyltransferase (EC 2.3.1.157).
- aldE. Site: GATATTTTAAAGCGAAAAATAAG at -104 (score 5.4). Genes: aldE (VAS14_06018): Aldose 1-epimerase.
- nagE2-hex. Sites: TTTTTTTCGAATGATAAAATAAG at -201 (score 5); TTTAATTTGCGGGGCGAAATTAA at -107 (score 4.5). Genes: nagE2 (VAS14_17651): PTS system, N-acetylglucosamine-specific IIA component (EC 2.7.1.69) / PTS system, N-acetylglucosamine-specific IIB component (EC 2.7.1.69) / PTS system, N-acetylglucosamine-specific IIC component (EC 2.7.1.69); hex (VAS14_17656): Beta-hexosaminidase (EC 3.2.1.52).
- pyrG-eno. Site: CTTGATTTGAAGCAAAAAAAATC at -128 (score 4.7). Genes: pyrG (VAS14_20436): CTP synthase (EC 6.3.4.2); eno (VAS14_20441): Enolase (EC 4.2.1.11).
- tfoX. Site: TTAAATTTAATATTAAAAGTATT at -268 (score 4.3). Genes: tfoX (VAS14_03998): DNA transformation protein TfoX.
- chi. Site: CTTTTTTATAAAAGAGAATCATG at -316 (score 4.2). Genes: chi (VAS14_15829): Chitinase (EC 3.2.1.14).
- ptsH-ptsI-crr. Site: TTTATTTTTAGCTCCGAAATAAA at -205 (score 5). Genes: ptsH (VAS14_16916): Phosphocarrier protein of PTS system; ptsI (VAS14_16911): Phosphoenolpyruvate-protein phosphotransferase of PTS system (EC 2.7.3.9); crr (VAS14_16906): PTS system, glucose-specific IIA component (EC 2.7.1.69).
- chiA. Site: CATGTTTCTACTTATAAAAAAAG at -97 (score 4.5). Genes: chiA (VAS14_09224): Chitinase (EC 3.2.1.14).
- nagA. Site: CTTAATTCACATAGAAAAATAAG at -149 (score 5.4). Genes: nagA (VAS14_11739): N-acetylglucosamine-6-phosphate deacetylase (EC 3.5.1.25).
- nagB-nagA-nagC. Sites: TTAATTTCGCCCCGCAAATTAAA at -172 (score 4.5); CTTATTTTATCATTCGAAAAAAA at -78 (score 5). Genes: nagB (VAS14_17646): Glucosamine-6-phosphate deaminase (EC 3.5.99.6); nagA (VAS14_17641): N-acetylglucosamine-6-phosphate deacetylase (EC 3.5.1.25); nagC (VAS14_17636): N-acetylglucosamine-6P-responsive transcriptional repressor NagC, ROK family.

Biological process: N-acetylglucosamine utilization
Effector: N-acetylglucosamine-6-phosphate
Regulator family: ROK
Regulator locus tag: VAS14_17636
Regulog: NagC - Vibrionales
